One subsystem of iECDH1ME8569_1439, a genome-scale metabolic model of Escherichia coli DH1: 49 reactions and 91 genes.
The model file names no subsystems; reactions are grouped by the subsystem or pathway that their identifiers have in BiGG, VMH, KEGG or MetaCyc, so a group may be only a fragment of its pathway.

1. ATP synthase (four protons for one ATP) (periplasm), EC 3.6.3.14
   ADP [cytosol] + 4 H+ [periplasm] + Phosphate [cytosol] ⇌ ATP [cytosol] + H2O [cytosol] + 3 H+ [cytosol]
   Genes: ((atpF [ECDH1ME8569_3624] and atpE [ECDH1ME8569_3625] and atpB [ECDH1ME8569_3626]) and (atpC [ECDH1ME8569_3619] and atpD [ECDH1ME8569_3620] and atpG [ECDH1ME8569_3621] and atpA [ECDH1ME8569_3622] and atpH [ECDH1ME8569_3623]) and atpI [ECDH1ME8569_3627]) or ((atpF [ECDH1ME8569_3624] and atpE [ECDH1ME8569_3625] and atpB [ECDH1ME8569_3626]) and (atpC [ECDH1ME8569_3619] and atpD [ECDH1ME8569_3620] and atpG [ECDH1ME8569_3621] and atpA [ECDH1ME8569_3622] and atpH [ECDH1ME8569_3623]))

2. Gamma-butyrobetainyl-CoA: carnitine CoA transferase, EC 2.8.3.21
   Gamma-butyrobetainyl-CoA + L-Carnitine ⇌ L-Carnitinyl-CoA + Gamma-butyrobetaine  (cytosol)
   Genes: caiB [ECDH1ME8569_0037]

3. Carnitine-CoA racemase, EC 5.1.1
   L-Carnitinyl-CoA ⇌ D-carnitinyl-CoA  (cytosol)
   Genes: caiD [ECDH1ME8569_0035]

4. Crotonobetainyl-CoA: carnitine CoA transferase, EC 2.8.3.21
   L-Carnitine + Crotonobetainyl-CoA ⇌ L-Carnitinyl-CoA + Crotonobetaine  (cytosol)
   Genes: caiB [ECDH1ME8569_0037]

5. Carnityl-CoA dehydratse, EC 4.2.1.149
   L-Carnitinyl-CoA ⇌ Crotonobetainyl-CoA + H2O  (cytosol)
   Genes: caiD [ECDH1ME8569_0035]

6. Crotonobetaine-CoA Ligase
   ATP + CoA + Crotonobetaine → ADP + Crotonobetainyl-CoA + Phosphate  (cytosol)
   Genes: caiC [ECDH1ME8569_0036]

7. Carnitine-CoA Ligase
   ATP + CoA + L-Carnitine → ADP + L-Carnitinyl-CoA + Phosphate  (cytosol)
   Genes: caiC [ECDH1ME8569_0036]

8. D-Carnitine-CoA Ligase
   ATP + CoA + D-Carnitine → ADP + D-carnitinyl-CoA + Phosphate  (cytosol)
   Genes: caiC [ECDH1ME8569_0036]

9. Cytochrome oxidase bd (ubiquinol-8: 2 protons) (periplasm)
   2 H+ [cytosol] + 0.5 O2 [cytosol] + Ubiquinol-8 [cytosol] → H2O [cytosol] + 2 H+ [periplasm] + Ubiquinone-8 [cytosol]
   Genes: appC [ECDH1ME8569_0930] and appB [ECDH1ME8569_0931]

10. Cytochrome oxidase bo3 (ubiquinol-8: 4 protons) (periplasm)
   4 H+ [cytosol] + 0.5 O2 [cytosol] + Ubiquinol-8 [cytosol] → H2O [cytosol] + 4 H+ [periplasm] + Ubiquinone-8 [cytosol]
   Genes: cyoD [ECDH1ME8569_0414] and cyoC [ECDH1ME8569_0415] and cyoB [ECDH1ME8569_0416] and cyoA [ECDH1ME8569_0417]

11. Formate dehydrogenase (quinone-8) (periplasm)
   Formate [periplasm] + 2 H+ [cytosol] + Ubiquinone-8 [cytosol] → CO2 [periplasm] + H+ [periplasm] + Ubiquinol-8 [cytosol]
   Genes: (fdoI [ECDH1ME8569_3763] and fdoH [ECDH1ME8569_3764] and fdnG [ECDH1ME8569_1417]) or (fdnG [ECDH1ME8569_1417] and fdnH [ECDH1ME8569_1418] and fdnI [ECDH1ME8569_1419])

12. Glycerol-3-phosphate dehydrogenase (ubiquinone-8)
   Glycerol 3-phosphate + Ubiquinone-8 → Dihydroxyacetone phosphate + Ubiquinol-8  (cytosol)
   Genes: (glpA [ECDH1ME8569_2176] and glpB [ECDH1ME8569_2177] and glpC [ECDH1ME8569_2178]) or glpD [ECDH1ME8569_3304]

13. Glucose dehydrogenase (ubiquinone-8 as acceptor) (periplasm)
   D-Glucose [periplasm] + H2O [periplasm] + Ubiquinone-8 [cytosol] → D-Gluconate [periplasm] + H+ [periplasm] + Ubiquinol-8 [cytosol]
   Genes: gcd [ECDH1ME8569_0118] or yliI [ECDH1ME8569_0789]

14. Hydrogenase (ubiquinone-8: 2 protons) (periplasm)
   Hydrogen [cytosol] + 2 H+ [cytosol] + Ubiquinone-8 [cytosol] → 2 H+ [periplasm] + Ubiquinol-8 [cytosol]
   Genes: (hyaA [ECDH1ME8569_0924] and hyaB [ECDH1ME8569_0925] and hyaC [ECDH1ME8569_0926]) or (hybC [ECDH1ME8569_2894] and hybB [ECDH1ME8569_2895] and hybA [ECDH1ME8569_2896] and hybO [ECDH1ME8569_2897]) or (hycG [ECDH1ME8569_2629] and hycF [ECDH1ME8569_2630] and hycE [ECDH1ME8569_2631] and hycD [ECDH1ME8569_2632] and hycC [ECDH1ME8569_2633] and hycB [ECDH1ME8569_2634])

15. L-Lactate dehydrogenase (ubiquinone), EC 1.1.2.3
   L-Lactate + Ubiquinone-8 → Pyruvate + Ubiquinol-8  (cytosol)
   Genes: lldD [ECDH1ME8569_3490] or (ykgE [ECDH1ME8569_0295] and ykgF [ECDH1ME8569_0296] and ykgG [ECDH1ME8569_0297])

16. Pyruvate oxidase
   H2O + Pyruvate + Ubiquinone-8 → Acetate + CO2 + Ubiquinol-8  (cytosol)
   Genes: poxB [ECDH1ME8569_0823]

17. D-lactate dehydrogenase
   D-Lactate + Ubiquinone-8 → Pyruvate + Ubiquinol-8  (cytosol)
   Genes: dld [ECDH1ME8569_2069]

18. NADH dehydrogenase (ubiquinone-8 & 3 protons) (periplasm), EC 1.6.5.3
   4 H+ [cytosol] + NADH [cytosol] + Ubiquinone-8 [cytosol] → 3 H+ [periplasm] + NAD+ [cytosol] + Ubiquinol-8 [cytosol]
   Genes: nuoN [ECDH1ME8569_2213] and nuoM [ECDH1ME8569_2214] and nuoL [ECDH1ME8569_2215] and nuoK [ECDH1ME8569_2216] and nuoJ [ECDH1ME8569_2217] and nuoI [ECDH1ME8569_2218] and nuoH [ECDH1ME8569_2219] and nuoG [ECDH1ME8569_2220] and nuoF [ECDH1ME8569_2221] and nuoE [ECDH1ME8569_2222] and nuoC [ECDH1ME8569_2223] and nuoB [ECDH1ME8569_2224] and nuoA [ECDH1ME8569_2225]

19. NADH dehydrogenase (ubiquinone-8 )
   H+ + NADH + Ubiquinone-8 → NAD+ + Ubiquinol-8  (cytosol)
   Genes: ndh [ECDH1ME8569_1044]

20. NADPH Quinone Reductase (Ubiquinone-8)
   H+ + NADPH + Ubiquinone-8 → NADP+ + Ubiquinol-8  (cytosol)
   Genes: mdaB [ECDH1ME8569_2924]

21. NAD transhydrogenase, EC 1.6.1.3, 1.6.1.2, 1.6.1.1
   NAD+ + NADPH → NADH + NADP+  (cytosol)
   Genes: sthA [ECDH1ME8569_3830] or (pntB [ECDH1ME8569_1545] and pntA [ECDH1ME8569_1546])

22. Nitrate reductase (Ubiquinol-8) (periplasm)
   2 H+ [cytosol] + Nitrate [cytosol] + Ubiquinol-8 [cytosol] → H2O [cytosol] + 2 H+ [periplasm] + Nitrite [cytosol] + Ubiquinone-8 [cytosol]
   Genes: (narV [ECDH1ME8569_1408] and narW [ECDH1ME8569_1409] and narY [ECDH1ME8569_1410] and narZ [ECDH1ME8569_1411]) or (ECDH1ME8569_o0019 and narH [ECDH1ME8569_1167] and narJ [ECDH1ME8569_1168] and narI [ECDH1ME8569_1169])

23. Nitrite Reductase (NADH), EC 1.7.1.4, 1.7.1.15
   5 H+ + 3 NADH + Nitrite → 2 H2O + 3 NAD+ + Ammonium  (cytosol)
   Genes: nirB [ECDH1ME8569_3245] and nirD [ECDH1ME8569_3246]

24. Polyphosphate kinase
   ATP + Diphosphate ⇌ ADP + Inorganic triphosphate  (cytosol)
   Genes: ppk [ECDH1ME8569_2427]

25. Polyphosphate kinase
   ATP + Phosphate ⇌ ADP + Diphosphate  (cytosol)
   Genes: ppk [ECDH1ME8569_2427]

26. Quinol monooxygenase (Ubiquinol-8)
   2 O2 + Ubiquinol-8 → 2 H+ + 2 Superoxide anion + Ubiquinone-8  (cytosol)
   Genes: ygiN [ECDH1ME8569_2925]

27. Succinate dehydrogenase (irreversible)
   Ubiquinone-8 + Succinate → Fumarate + Ubiquinol-8  (cytosol)
   Genes: sdhC [ECDH1ME8569_0680] and sdhD [ECDH1ME8569_0681] and sdhA [ECDH1ME8569_0682] and sdhB [ECDH1ME8569_0683]

28. Thioredoxin reductase (NADPH), EC 1.8.1.9, 1.6.4.5
   H+ + NADPH + Oxidized thioredoxin → NADP+ + Reduced thioredoxin  (cytosol)
   Genes: (trxA [ECDH1ME8569_3662] and trxB [ECDH1ME8569_0839]) or (trxB [ECDH1ME8569_0839] and trxC [ECDH1ME8569_2509])

29. NAD(P) transhydrogenase (periplasm), EC 1.6.1.1
   2 H+ [periplasm] + NADH [cytosol] + NADP+ [cytosol] → 2 H+ [cytosol] + NAD+ [cytosol] + NADPH [cytosol]
   Genes: pntB [ECDH1ME8569_1545] and pntA [ECDH1ME8569_1546]

30. Cytochrome oxidase bd (menaquinol-8: 2 protons) (periplasm)
   2 H+ [cytosol] + Menaquinol 8 [cytosol] + 0.5 O2 [cytosol] → H2O [cytosol] + 2 H+ [periplasm] + Menaquinone 8 [cytosol]
   Genes: appC [ECDH1ME8569_0930] and appB [ECDH1ME8569_0931]

31. Formate Dehydrogenase (menaquinone-8) (periplasm)
   Formate [periplasm] + 2 H+ [cytosol] + Menaquinone 8 [cytosol] → CO2 [periplasm] + H+ [periplasm] + Menaquinol 8 [cytosol]
   Genes: (fdnG [ECDH1ME8569_1417] and fdnH [ECDH1ME8569_1418] and fdnI [ECDH1ME8569_1419]) or (fdoI [ECDH1ME8569_3763] and fdoH [ECDH1ME8569_3764] and fdnG [ECDH1ME8569_1417])

32. Dimethyl sulfoxide reductase (Menaquinol 8)
   Dimethyl sulfoxide + Menaquinol 8 → Dimethyl sulfide + H2O + Menaquinone 8  (cytosol)
   Genes: ynfE [ECDH1ME8569_1530] and ynfF [ECDH1ME8569_1531] and ynfG [ECDH1ME8569_1532] and ynfH [ECDH1ME8569_1533]

33. Glycerol-3-phosphate dehydrogenase (menaquinone-8)
   Glycerol 3-phosphate + Menaquinone 8 → Dihydroxyacetone phosphate + Menaquinol 8  (cytosol)
   Genes: glpA [ECDH1ME8569_2176] and glpB [ECDH1ME8569_2177] and glpC [ECDH1ME8569_2178]

34. Nitrate reductase (Menaquinol-8) (periplasm)
   2 H+ [cytosol] + Menaquinol 8 [cytosol] + Nitrate [cytosol] → H2O [cytosol] + 2 H+ [periplasm] + Menaquinone 8 [cytosol] + Nitrite [cytosol]
   Genes: (narV [ECDH1ME8569_1408] and narW [ECDH1ME8569_1409] and narY [ECDH1ME8569_1410] and narZ [ECDH1ME8569_1411]) or (ECDH1ME8569_o0019 and narH [ECDH1ME8569_1167] and narJ [ECDH1ME8569_1168] and narI [ECDH1ME8569_1169])

35. Hydrogenase (menaquinone8: 2 protons) (periplasm)
   Hydrogen [cytosol] + 2 H+ [cytosol] + Menaquinone 8 [cytosol] → 2 H+ [periplasm] + Menaquinol 8 [cytosol]
   Genes: (hyaA [ECDH1ME8569_0924] and hyaB [ECDH1ME8569_0925] and hyaC [ECDH1ME8569_0926]) or (hybC [ECDH1ME8569_2894] and hybB [ECDH1ME8569_2895] and hybA [ECDH1ME8569_2896] and hybO [ECDH1ME8569_2897])

36. Quinol monooxygenase (menaquinol 8)
   Menaquinol 8 + 2 O2 → 2 H+ + Menaquinone 8 + 2 Superoxide anion  (cytosol)
   Genes: ygiN [ECDH1ME8569_2925]

37. L-Lactate dehydrogenase (menaquinone), EC 1.1.2.3
   L-Lactate + Menaquinone 8 → Menaquinol 8 + Pyruvate  (cytosol)
   Genes: lldD [ECDH1ME8569_3490] or (ykgE [ECDH1ME8569_0295] and ykgF [ECDH1ME8569_0296] and ykgG [ECDH1ME8569_0297])

38. Trimethylamine N-oxide reductase (menaquinol 8)
   H+ + Menaquinol 8 + Trimethylamine N-oxide → H2O + Menaquinone 8 + Trimethylamine  (cytosol)
   Genes: ynfE [ECDH1ME8569_1530] and ynfF [ECDH1ME8569_1531] and ynfG [ECDH1ME8569_1532] and ynfH [ECDH1ME8569_1533]

39. NADH dehydrogenase (menaquinone-8 & 0 protons)
   H+ + Menaquinone 8 + NADH → Menaquinol 8 + NAD+  (cytosol)
   Genes: ndh [ECDH1ME8569_1044]

40. Trimethylamine N-oxide reductase (menaquinol 8) (periplasm)
   H+ [periplasm] + Menaquinol 8 [cytosol] + Trimethylamine N-oxide [periplasm] → H2O [periplasm] + Menaquinone 8 [cytosol] + Trimethylamine [periplasm]
   Genes: torC [ECDH1ME8569_0950] and torA [ECDH1ME8569_0951]

41. NADH dehydrogenase (menaquinone-8 & 3 protons) (periplasm), EC 1.6.5.3
   4 H+ [cytosol] + Menaquinone 8 [cytosol] + NADH [cytosol] → 3 H+ [periplasm] + Menaquinol 8 [cytosol] + NAD+ [cytosol]
   Genes: nuoN [ECDH1ME8569_2213] and nuoM [ECDH1ME8569_2214] and nuoL [ECDH1ME8569_2215] and nuoK [ECDH1ME8569_2216] and nuoJ [ECDH1ME8569_2217] and nuoI [ECDH1ME8569_2218] and nuoH [ECDH1ME8569_2219] and nuoG [ECDH1ME8569_2220] and nuoF [ECDH1ME8569_2221] and nuoE [ECDH1ME8569_2222] and nuoC [ECDH1ME8569_2223] and nuoB [ECDH1ME8569_2224] and nuoA [ECDH1ME8569_2225]

42. Dimethyl sulfoxide reductase (Menaquinol 8) (periplasm)
   Dimethyl sulfoxide [periplasm] + Menaquinol 8 [cytosol] → Dimethyl sulfide [periplasm] + H2O [periplasm] + Menaquinone 8 [cytosol]

43. NADPH Quinone Reductase (Menaquinone-8)
   H+ + Menaquinone 8 + NADPH → Menaquinol 8 + NADP+  (cytosol)
   Genes: mdaB [ECDH1ME8569_2924]

44. Glycerol-3-phosphate dehydrogenase (demethylmenaquinone-8), EC 1.1.99.5
   2-Demethylmenaquinone 8 + Glycerol 3-phosphate → 2-Demethylmenaquinol 8 + Dihydroxyacetone phosphate  (cytosol)
   Genes: glpA [ECDH1ME8569_2176] and glpB [ECDH1ME8569_2177] and glpC [ECDH1ME8569_2178]

45. Trimethylamine N-oxide reductase (demethylmenaquinol 8) (periplasm)
   2-Demethylmenaquinol 8 [cytosol] + H+ [periplasm] + Trimethylamine N-oxide [periplasm] → 2-Demethylmenaquinone 8 [cytosol] + H2O [periplasm] + Trimethylamine [periplasm]
   Genes: torC [ECDH1ME8569_0950] and torA [ECDH1ME8569_0951]

46. Hydrogenase (Demethylmenaquinone-8: 2 protons) (periplasm), EC 1.18.99.1
   2-Demethylmenaquinone 8 [cytosol] + Hydrogen [cytosol] + 2 H+ [cytosol] → 2-Demethylmenaquinol 8 [cytosol] + 2 H+ [periplasm]
   Genes: (hyaA [ECDH1ME8569_0924] and hyaB [ECDH1ME8569_0925] and hyaC [ECDH1ME8569_0926]) or (hybC [ECDH1ME8569_2894] and hybB [ECDH1ME8569_2895] and hybA [ECDH1ME8569_2896] and hybO [ECDH1ME8569_2897])

47. NADH dehydrogenase (demethylmenaquinone-8 & 3 protons) (periplasm), EC 1.6.5.3
   2-Demethylmenaquinone 8 [cytosol] + 4 H+ [cytosol] + NADH [cytosol] → 2-Demethylmenaquinol 8 [cytosol] + 3 H+ [periplasm] + NAD+ [cytosol]
   Genes: nuoN [ECDH1ME8569_2213] and nuoM [ECDH1ME8569_2214] and nuoL [ECDH1ME8569_2215] and nuoK [ECDH1ME8569_2216] and nuoJ [ECDH1ME8569_2217] and nuoI [ECDH1ME8569_2218] and nuoH [ECDH1ME8569_2219] and nuoG [ECDH1ME8569_2220] and nuoF [ECDH1ME8569_2221] and nuoE [ECDH1ME8569_2222] and nuoC [ECDH1ME8569_2223] and nuoB [ECDH1ME8569_2224] and nuoA [ECDH1ME8569_2225]

48. NADH dehydrogenase (demethylmenaquinone-8 & 0 protons)
   2-Demethylmenaquinone 8 + H+ + NADH → 2-Demethylmenaquinol 8 + NAD+  (cytosol)
   Genes: ndh [ECDH1ME8569_1044]

49. NADPH Quinone Reductase (2-Demethylmenaquinone-8)
   2-Demethylmenaquinone 8 + H+ + NADPH → 2-Demethylmenaquinol 8 + NADP+  (cytosol)
   Genes: mdaB [ECDH1ME8569_2924]

Subsystem: Oxidative Phosphorylation